# TLR2-TLR6 complex

Organism: Homo sapiens
Source: CORUM
Cell line: monocytes, HEK293 cells
Purification: fluorescence technology; confocal microscopy
Reference: PMID 16880211

The TLR2-TLR6 heterodimer pre-exists in the cell. Heterodimerization is not induced by the ligand. Upon stimulation by the specific ligand, these heterodimers are recruited within lipid rafts and interact with CD36 (Corum-ID:8614).

Subunits (2):
- TLR2 (toll like receptor 2): Toll-like receptor 2
- TLR6 (toll like receptor 6): Toll-like receptor 6

Synonyms: Toll-like receptor 2-Toll-like receptor 6 complex
Functions: pattern recognition receptor signaling pathway; toll-like receptor signaling pathway; response to peptidoglycan; Toll-like receptor 2-Toll-like receptor 6 protein complex; toll-like receptor TLR6:TLR2 signaling pathway; defense response to bacterium; peptidoglycan binding; innate immune response; positive regulation of DNA-templated transcription; positive regulation of NF-kappaB transcription factor activity
